Pathway: Mycotoxin biosynthesis
Organism: Ascochyta fabae (Leaf and pod spot disease fungus) (Didymella fabae)

Class: Mycotoxin biosynthesis

Member: Ascochitine biosynthesis cluster protein 8, gene orf, UniProt A0A5C1RGL7
  Location: Membrane; Multi-pass membrane protein
  Function: Part of the gene cluster that mediates the biosynthesis of the selective antifungal agent ascochitine, an o-quinone methide that plays a possible protective role against other microbial competitors in nature and is considered to be important for pathogenicity of legume-associated Didymella species (PubMed:31554725). The pathway probably begins with the synthesis of a keto-aldehyde intermediate by the ascochitine non-reducing polyketide synthase pksAC from successive condensations of 4 malonyl-CoA units, presumably with a simple acetyl-CoA starter unit (Probable). Release of the keto-aldehyde intermediate is consistent with the presence of the C-terminal reductive release domain (Probable). The HR-PKS (orf7) probably makes a diketide starter unit which is passed to the non-reducing polyketide synthase pksAC for further extension, producing ascochital and ascochitine (Probable). The aldehyde dehydrogenase (orf1), the 2-oxoglutarate-dependent dioxygenase (orf3) and the dehydrogenase (orf9) are probably involved in subsequent oxidations of methyl groups to the carboxylic acid of the heterocyclic ring (Probable). The ascochitine gene cluster also includes a gene encoding a short peptide with a cupin domain (orf2) that is often found in secondary metabolite gene clusters and which function has still to be determined (Probable).
  Evidence for the pathway: curator inference (PMID:31554725)
Member: Aldehyde dehydrogenase, gene orf1, UniProt A0A5C1REZ4, EC 1.2.1.3
  an aldehyde + NAD(+) + H2O = a carboxylate + NADH + 2 H(+) [RHEA:16185]
  Function: Aldehyde dehydrogenase; part of the gene cluster that mediates the biosynthesis of the selective antifungal agent ascochitine, an o-quinone methide that plays a possible protective role against other microbial competitors in nature and is considered to be important for pathogenicity of legume-associated Didymella species (PubMed:31554725). The pathway probably begins with the synthesis of a keto-aldehyde intermediate by the ascochitine non-reducing polyketide synthase pksAC from successive condensations of 4 malonyl-CoA units, presumably with a simple acetyl-CoA starter unit (Probable). Release of the keto-aldehyde intermediate is consistent with the presence of the C-terminal reductive release domain (Probable). The HR-PKS (orf7) probably makes a diketide starter unit which is passed to the non-reducing polyketide synthase pksAC for further extension, producing ascochital and ascochitine (Probable). The aldehyde dehydrogenase (orf1), the 2-oxoglutarate-dependent dioxygenase (orf3) and the dehydrogenase (orf9) are probably involved in subsequent oxidations of methyl groups to the carboxylic acid of the heterocyclic ring (Probable). The ascochitine gene cluster also includes a gene encoding a short peptide with a cupin domain (orf2) that is often found in secondary metabolite gene clusters and which function has still to be determined (Probable).
  Evidence for the pathway: curator inference (PMID:31554725)
Member: Glyoxylase-like domain-containing protein, gene orf10, UniProt A0A5C1RFE1
  Function: Glyoxylase-like domain-containing protein; part of the gene cluster that mediates the biosynthesis of the selective antifungal agent ascochitine, an o-quinone methide that plays a possible protective role against other microbial competitors in nature and is considered to be important for pathogenicity of legume-associated Didymella species (PubMed:31554725). The pathway probably begins with the synthesis of a keto-aldehyde intermediate by the ascochitine non-reducing polyketide synthase pksAC from successive condensations of 4 malonyl-CoA units, presumably with a simple acetyl-CoA starter unit (Probable). Release of the keto-aldehyde intermediate is consistent with the presence of the C-terminal reductive release domain (Probable). The HR-PKS (orf7) probably makes a diketide starter unit which is passed to the non-reducing polyketide synthase pksAC for further extension, producing ascochital and ascochitine (Probable). The aldehyde dehydrogenase (orf1), the 2-oxoglutarate-dependent dioxygenase (orf3) and the dehydrogenase (orf9) are probably involved in subsequent oxidations of methyl groups to the carboxylic acid of the heterocyclic ring (Probable). The ascochitine gene cluster also includes a gene encoding a short peptide with a cupin domain (orf2) that is often found in secondary metabolite gene clusters and which function has still to be determined (Probable).
  Evidence for the pathway: curator inference (PMID:31554725)
Member: Ascochitine biosynthesis cluster protein 2, gene orf2, UniProt A0A5C1RFS2
  Function: Part of the gene cluster that mediates the biosynthesis of the selective antifungal agent ascochitine, an o-quinone methide that plays a possible protective role against other microbial competitors in nature and is considered to be important for pathogenicity of legume-associated Didymella species (PubMed:31554725). The pathway probably begins with the synthesis of a keto-aldehyde intermediate by the ascochitine non-reducing polyketide synthase pksAC from successive condensations of 4 malonyl-CoA units, presumably with a simple acetyl-CoA starter unit (Probable). Release of the keto-aldehyde intermediate is consistent with the presence of the C-terminal reductive release domain (Probable). The HR-PKS (orf7) probably makes a diketide starter unit which is passed to the non-reducing polyketide synthase pksAC for further extension, producing ascochital and ascochitine (Probable). The aldehyde dehydrogenase (orf1), the 2-oxoglutarate-dependent dioxygenase (orf3) and the dehydrogenase (orf9) are probably involved in subsequent oxidations of methyl groups to the carboxylic acid of the heterocyclic ring (Probable). The ascochitine gene cluster also includes a gene encoding a short peptide with a cupin domain (orf2) that is often found in secondary metabolite gene clusters and which function has still to be determined (Probable).
  Evidence for the pathway: curator inference (PMID:31554725)
Member: 2-oxoglutarate-dependent dioxygenase, gene orf3, UniProt A0A5C1RDG7, EC 1.14.-.-
  Cofactors: Fe(2+)
  Function: 2-oxoglutarate-dependent dioxygenase; part of the gene cluster that mediates the biosynthesis of the selective antifungal agent ascochitine, an o-quinone methide that plays a possible protective role against other microbial competitors in nature and is considered to be important for pathogenicity of legume-associated Didymella species (PubMed:31554725). The pathway probably begins with the synthesis of a keto-aldehyde intermediate by the ascochitine non-reducing polyketide synthase pksAC from successive condensations of 4 malonyl-CoA units, presumably with a simple acetyl-CoA starter unit (Probable). Release of the keto-aldehyde intermediate is consistent with the presence of the C-terminal reductive release domain (Probable). The HR-PKS (orf7) probably makes a diketide starter unit which is passed to the non-reducing polyketide synthase pksAC for further extension, producing ascochital and ascochitine (Probable). The aldehyde dehydrogenase (orf1), the 2-oxoglutarate-dependent dioxygenase (orf3) and the dehydrogenase (orf9) are probably involved in subsequent oxidations of methyl groups to the carboxylic acid of the heterocyclic ring (Probable). The ascochitine gene cluster also includes a gene encoding a short peptide with a cupin domain (orf2) that is often found in secondary metabolite gene clusters and which function has still to be determined (Probable).
  Evidence for the pathway: curator inference (PMID:31554725)
Member: Esterase, gene orf4, UniProt A0A5C1RHX3, EC 3.1.2.-
  Function: Esterase; part of the gene cluster that mediates the biosynthesis of the selective antifungal agent ascochitine, an o-quinone methide that plays a possible protective role against other microbial competitors in nature and is considered to be important for pathogenicity of legume-associated Didymella species (PubMed:31554725). The pathway probably begins with the synthesis of a keto-aldehyde intermediate by the ascochitine non-reducing polyketide synthase pksAC from successive condensations of 4 malonyl-CoA units, presumably with a simple acetyl-CoA starter unit (Probable). Release of the keto-aldehyde intermediate is consistent with the presence of the C-terminal reductive release domain (Probable). The HR-PKS (orf7) probably makes a diketide starter unit which is passed to the non-reducing polyketide synthase pksAC for further extension, producing ascochital and ascochitine (Probable). The aldehyde dehydrogenase (orf1), the 2-oxoglutarate-dependent dioxygenase (orf3) and the dehydrogenase (orf9) are probably involved in subsequent oxidations of methyl groups to the carboxylic acid of the heterocyclic ring (Probable). The ascochitine gene cluster also includes a gene encoding a short peptide with a cupin domain (orf2) that is often found in secondary metabolite gene clusters and which function has still to be determined (Probable).
  Evidence for the pathway: curator inference (PMID:31554725)
Member: Highly reducing polyketide synthase, gene orf7, UniProt A0A5C1RDA3, EC 2.3.1.-
  Function: Highly reducing polyketide synthase; part of the gene cluster that mediates the biosynthesis of the selective antifungal agent ascochitine, an o-quinone methide that plays a possible protective role against other microbial competitors in nature and is considered to be important for pathogenicity of legume-associated Didymella species (PubMed:31554725). The pathway probably begins with the synthesis of a keto-aldehyde intermediate by the ascochitine non-reducing polyketide synthase pksAC from successive condensations of 4 malonyl-CoA units, presumably with a simple acetyl-CoA starter unit (Probable). Release of the keto-aldehyde intermediate is consistent with the presence of the C-terminal reductive release domain (Probable). The HR-PKS (orf7) probably makes a diketide starter unit which is passed to the non-reducing polyketide synthase pksAC for further extension, producing ascochital and ascochitine (Probable). The aldehyde dehydrogenase (orf1), the 2-oxoglutarate-dependent dioxygenase (orf3) and the dehydrogenase (orf9) are probably involved in subsequent oxidations of methyl groups to the carboxylic acid of the heterocyclic ring (Probable). The ascochitine gene cluster also includes a gene encoding a short peptide with a cupin domain (orf2) that is often found in secondary metabolite gene clusters and which function has still to be determined (Probable).
  Evidence for the pathway: curator inference (PMID:31554725)
Member: Dehydrogenase, gene orf9, UniProt A0A5C1RDA6, EC 1.1.-.-
  Cofactors: FAD
  Function: Dehydrogenase; part of the gene cluster that mediates the biosynthesis of the selective antifungal agent ascochitine, an o-quinone methide that plays a possible protective role against other microbial competitors in nature and is considered to be important for pathogenicity of legume-associated Didymella species (PubMed:31554725). The pathway probably begins with the synthesis of a keto-aldehyde intermediate by the ascochitine non-reducing polyketide synthase pksAC from successive condensations of 4 malonyl-CoA units, presumably with a simple acetyl-CoA starter unit (Probable). Release of the keto-aldehyde intermediate is consistent with the presence of the C-terminal reductive release domain (Probable). The HR-PKS (orf7) probably makes a diketide starter unit which is passed to the non-reducing polyketide synthase pksAC for further extension, producing ascochital and ascochitine (Probable). The aldehyde dehydrogenase (orf1), the 2-oxoglutarate-dependent dioxygenase (orf3) and the dehydrogenase (orf9) are probably involved in subsequent oxidations of methyl groups to the carboxylic acid of the heterocyclic ring (Probable). The ascochitine gene cluster also includes a gene encoding a short peptide with a cupin domain (orf2) that is often found in secondary metabolite gene clusters and which function has still to be determined (Probable).
  Evidence for the pathway: curator inference (PMID:31554725)
Member: Non-reducing polyketide synthase AC, gene pksAC, UniProt A0A5C1RD96, EC 2.3.1.-
  Function: Non-reducing polyketide synthase; part of the gene cluster that mediates the biosynthesis of the selective antifungal agent ascochitine, an o-quinone methide that plays a possible protective role against other microbial competitors in nature and is considered to be important for pathogenicity of legume-associated Didymella species (PubMed:31554725). The pathway probably begins with the synthesis of a keto-aldehyde intermediate by the ascochitine non-reducing polyketide synthase pksAC from successive condensations of 4 malonyl-CoA units, presumably with a simple acetyl-CoA starter unit (Probable). Release of the keto-aldehyde intermediate is consistent with the presence of the C-terminal reductive release domain (Probable). The HR-PKS (orf7) probably makes a diketide starter unit which is passed to the non-reducing polyketide synthase pksAC for further extension, producing ascochital and ascochitine (Probable). The aldehyde dehydrogenase (orf1), the 2-oxoglutarate-dependent dioxygenase (orf3) and the dehydrogenase (orf9) are probably involved in subsequent oxidations of methyl groups to the carboxylic acid of the heterocyclic ring (Probable). The ascochitine gene cluster also includes a gene encoding a short peptide (orf2) that is often found in secondary metabolite gene clusters and which function has still to be determined (Probable).
  Evidence for the pathway: experimental (PMID:31554725)
